Organism: Homo sapiens

Regulation collected from pathway and interaction resources:
E2F4 (Transcription factor E2F4) regulates transcription of [this gene product] [HTRIdb; PMID 17531812]
FOXP3 (Forkhead box protein P3) regulates transcription of [this gene product] [HTRIdb; PMID 20554955]

Intercellular roles and location: intracellular, transmembrane, transmembrane predicted

Target: KLHL31
Identifier: Q9H511
Protein name: Kelch-like protein 31